Organism: Plasmodium falciparum 3D7
Source: Malaria Parasite Metabolic Pathways (MPMP)

Proteins in the map:
- ATP-dependent RNA helicase dbp6 (EC 3.6.4.13): PF3D7_1307300
- Dbp10 (EC 3.6.4.13): PF3D7_0827000 (ATP-dependent RNA helicase DBP10, putative)
- Dbp2: PF3D7_1227500 (protein soc2, putative)
- Dbp3 (EC 3.6.4.12): PF3D7_1227100 (DNA helicase 60)
- Dbp7 (EC 3.6.4.13): PF3D7_0630900 (ATP-dependent RNA helicase HAS1)
- Dbp9 (EC 3.6.4.13): PF3D7_1241800 (ATP-dependent RNA helicase DBP9, putative)
- Drg1: PF3D7_0524400 (ribosome-interacting GTPase 1, putative)
- Drs1 (EC 3.6.4.13): PF3D7_1251500 (ATP-dependent RNA helicase drs1, putative)
- Efl1: PF3D7_1123400 (eukaryotic peptide chain release factor GTP-binding subunit, putative, erf3); PF3D7_1469000 (translation initiation factor IF-1)
- Has1 (EC 3.6.4.13): PF3D7_0630900 (ATP-dependent RNA helicase HAS1); PF3D7_1418900 (ATP-dependent RNA helicase DBP4, putative)
- Lsg1 (EC 3.6.5.1): PF3D7_1431300 (large subunit GTPase 1, putative)
- Mak5 (EC 3.6.4.13): PF3D7_0630900 (ATP-dependent RNA helicase HAS1)
- Mex67-Mtr2: PF3D7_1432400 (leucine-rich repeat protein)
- Nmd3: PF3D7_0729300 (60S ribosomal export protein NMD3, putative)
- Noc2: PF3D7_1340300 (nucleolar complex protein 2, putative)
- Nog1: PF3D7_0612900 (nucleolar GTP-binding protein 1, putative)
- Nop7: PF3D7_1107700 (pescadillo homolog)
- Nug1/Nug2 (EC 3.6.5.1): PF3D7_1423000 (nucleolar GTP-binding protein 2, putative)
- Prp43 (EC 3.6.4.13): PF3D7_1030100 (pre-mRNA-splicing factor ATP-dependent RNA helicase PRP22, putative)
- Rea1 (EC 3.6.4.2): PF3D7_1434500 (dynein-related AAA-type ATPase, putative)
- Rix1-Ipi3-Ipi1: PF3D7_1230500 (WD repeat-containing protein, putative)
- Rix7: PF3D7_0619400 (cell division cycle protein 48 homologue, putative)
- Rix7 (EC 3.6.4.6): PF3D7_0711000 (AAA family ATPase, CDC48 subfamily)
- Spb4 (EC 3.6.4.13): PF3D7_0630900 (ATP-dependent RNA helicase HAS1)
- Ytm1-Erb1: PF3D7_0630500 (ribosome biogenesis protein YTM1, putative); PF3D7_1405800 (ribosome biogenesis protein BOP1, putative)

Pathway name: Pre-ribosomal particles along the 60S assembly pathway

Category: Genetic Information Processing > Transcription- Biogenesis of RNA
